# Cd40
Organism: Mus musculus
Protein name: Tumor necrosis factor receptor superfamily member 5

Receptors in cell-cell communication lists:
- Cd40lg (CD40 ligand): listed by NicheNet v1; most lists have ligand and receptor the other way round
- Ltb (Lymphotoxin-beta): listed by Baccin 2020; most lists have ligand and receptor the other way round; membrane ligand; curators' verdict: incorrect